Caption: Pathway for cerebral amyloid β (Aβ)-heme complex formation at sporadic Alzheimer’s disease (AD).An age-dependent excess Aβ formation and/or its disturbed cleavage result in the formation of fibrils and senile plaques. Yet Aβ also accumulates around small cerebral blood vessels and leads to their destruction. The peptide also readily crosses the blood-brain barrier and accumulates in erythrocytes. A subsequent cerebral hemoglobin release may represent the main precondition for the formation of Aβ-heme complexes which, in the presence of H2O2, exhibit peroxidase activity. This enzymatic activity is known to contribute to several aspects of AD pathology, including neurotransmitter oxidation. Yet, e.g., its effect on plaque formation is still not known. Neuron-derived free heme and leukocyte-derived heme peroxidases may contribute to this pathway.
Paper: Amyloid β and free heme: bloody new insights into the pathogenesis of Alzheimer’s disease. Jörg Flemmig, et al. Neural Regen Res. 2018 Jul;13(7):1170-1174. PMC6065240, Figure 3
Pathway figure: Pathway for cerebral amyloid Beta-heme complex formation at sporadic Alzheimer’s disease
